Organism: Bacillus subtilis subsp. subtilis str. 168
Source: RegPrecise 3
Regulator type: Transcription factor
Regulation mode: repressor
Size: 2 genes in 2 operons
Method: comparative genomics reconstruction; positions are relative to the first gene's start codon

Regulated operons:
Operon gapB
  Site: TTAATGTGTTATACTAATTTT at -67 (score 5.5)
  gapB (BSU29020): NADPH-dependent glyceraldehyde-3-phosphate dehydrogenase (EC 1.2.1.13)
Operon pckA
  Site: AATATATGTTATACTAATTCA at -61 (score 5.1)
  pckA (BSU30560): Phosphoenolpyruvate carboxykinase [ATP] (EC 4.1.1.49)

Regulon: CcpN regulon
Biological process: Gluconeogenesis
Regulator family: CcpN
Regulator locus tag: BSU25250
Regulog: CcpN - Bacillales
